Ortholog: N-acetylneuraminate lyase
KEGG ortholog K01639
Symbol: nanA, NPL
EC: 4.1.3.3

Reactions catalysed:
  N-Acetylneuraminate <=> N-Acetyl-D-mannosamine + Pyruvate (R01811)
  Aceneuramate <=> N-Acetyl-D-mannosamine + Pyruvate (R12768)

Pathways:
  O-Antigen nucleotide sugar biosynthesis (map00541)
  Metabolic pathways (map01100)

Functional classification:
  Enzymes > 4. Lyases > 4.1  Carbon-carbon lyases > 4.1.3  Oxo-acid-lyases > 4.1.3.3  N-acetylneuraminate lyase

Genes in model organisms:
  Homo sapiens (human): NPL
  Mus musculus (house mouse): Npl
  Escherichia coli K-12 MG1655: nanA
  Rattus norvegicus (rat): Npl
  Danio rerio (zebrafish): npl

Cross-references:
  COG: COG0329
  GO: 0008747

References:
  Aisaka K et al. Purification, crystallization and characterization of N-acetylneuraminate lyase from Escherichia coli. Biochem J 276 ( Pt 2):541-6 (1991) PMID:1646603
  Kentache T et al. The metalloprotein YhcH is an anomerase providing N-acetylneuraminate aldolase with the open form of its substrate. J Biol Chem 296:100699 (2021) doi:10.1016/j.jbc.2021.100699
